Pathway figure: Major downstream events of Trop-2
Paper: Advances in Trop-2 targeted antibody-drug conjugates for breast cancer: mechanisms, clinical applications, and future directions. Yujun Tong, et al. Front Immunol. 2024;15(NA). PMC11563829, F2
Text mining of the figure suggests these Homo sapiens genes: SRC, CDH1, RACK1, IGF1R, ADAM10

Caption: Major downstream events of Trop-2. Trop-2 inhibits the IGF-1R signaling pathway by binding to IGF-1 and inhibits apoptosis, angiogenesis, and tumor metastasis by downregulating transcription factor AP-1 levels via RAS-MAPK/ERK. The cleavage activated fragment of Trop-2 binds to β-catenin, causing it to dissociate from E-cadherin and translocate to the nucleus, initiating transcription of genes involved in tumor formation and tumor metastasis. Trop-2 activates the β1 integrin-RACK1-FAK-Src signaling axis, which regulates the adhesion of tumor cells to fibronectin. Trop-2- mediated Ca2+ release plays an important role in cell cycle progression. Copyright © 2023 Elsevier BV. Creative Commons (9)
